Organism: Homo sapiens

Receptors in cell-cell communication lists:
GRIA1 (Glutamate receptor 1): listed by CellPhoneDB v5; Signaling by Glutamate; ligand-receptor
GRIA2 (Glutamate receptor 2): listed by CellPhoneDB v5; Signaling by Glutamate; ligand-receptor
GRIA3 (Glutamate receptor 3): listed by CellPhoneDB v5; Signaling by Glutamate; ligand-receptor
GRIA4 (Glutamate receptor 4): listed by CellPhoneDB v5; Signaling by Glutamate; ligand-receptor
GRIK1 (Glutamate receptor ionotropic, kainate 1): listed by CellPhoneDB v5; Signaling by Glutamate; ligand-receptor
GRIK1+GRIK4: listed by CellPhoneDB v5; Signaling by Glutamate; ligand-receptor
GRIK1+GRIK5: listed by CellPhoneDB v5; Signaling by Glutamate; ligand-receptor
GRIK2 (Glutamate receptor ionotropic, kainate 2): listed by CellPhoneDB v5; Signaling by Glutamate; ligand-receptor
GRIK2+GRIK4: listed by CellPhoneDB v5; Signaling by Glutamate; ligand-receptor
GRIK2+GRIK5: listed by CellPhoneDB v5; Signaling by Glutamate; ligand-receptor
GRIK3 (Glutamate receptor ionotropic, kainate 3): listed by CellPhoneDB v5; Signaling by Glutamate; ligand-receptor
GRIK3+GRIK4: listed by CellPhoneDB v5; Signaling by Glutamate; ligand-receptor
GRIK3+GRIK5: listed by CellPhoneDB v5; Signaling by Glutamate; ligand-receptor
GRIN1+GRIN2A: listed by CellPhoneDB v5; Signaling by Glutamate; ligand-receptor
GRIN1+GRIN2B: listed by CellPhoneDB v5; Signaling by Glutamate; ligand-receptor
GRIN1+GRIN2C: listed by CellPhoneDB v5; Signaling by Glutamate; ligand-receptor
GRIN1+GRIN2D: listed by CellPhoneDB v5; Signaling by Glutamate; ligand-receptor
GRM1 (Metabotropic glutamate receptor 1): listed by CellPhoneDB v5; Signaling by Glutamate; ligand-receptor
GRM2 (Metabotropic glutamate receptor 2): listed by CellPhoneDB v5; Signaling by Glutamate; ligand-receptor
GRM3 (Metabotropic glutamate receptor 3): listed by CellPhoneDB v5; Signaling by Glutamate; ligand-receptor
GRM4 (Metabotropic glutamate receptor 4): listed by CellPhoneDB v5; Signaling by Glutamate; ligand-receptor
GRM5 (Metabotropic glutamate receptor 5): listed by CellPhoneDB v5; Signaling by Glutamate; ligand-receptor
GRM6 (Metabotropic glutamate receptor 6): listed by CellPhoneDB v5; Signaling by Glutamate; ligand-receptor
GRM7 (Metabotropic glutamate receptor 7): listed by CellPhoneDB v5; Signaling by Glutamate; ligand-receptor
GRM8 (Metabotropic glutamate receptor 8): listed by CellPhoneDB v5; Signaling by Glutamate; ligand-receptor

Ligand: Glutamate (made or released through SLC17A7+GLS)